cag pathogenicity island protein 17
KEGG ortholog K12102
Symbol: cag17

Pathways
- Epithelial cell signaling in Helicobacter pylori infection (map05120)

Modules
- Helicobacter pylori pathogenicity signature, cagA pathogenicity island (M00564)

Functional classification
- KEGG Orthology (KO) > Brite Hierarchies > Protein families: signaling and cellular processes > Secretion system
- Secretion system > Type IV secretion system > Cag pathogenicity island (PAI) protein

Cross-references
- TC: 3.A.7.12.1

References
- Kutter S et al. Protein subassemblies of the Helicobacter pylori Cag type IV secretion system revealed by localization and interaction studies. J Bacteriol 190:2161-71 (2008) doi:10.1128/JB.01341-07
- Fischer W et al. Systematic mutagenesis of the Helicobacter pylori cag pathogenicity island: essential genes for CagA translocation in host cells and induction of interleukin-8. Mol Microbiol 42:1337-48 (2001) doi:10.1046/j.1365-2958.2001.02714.x
